Sorbitol dehydrogenase 2 (SOR2, YDL246C, UniProt Q07786); also called L-iditol 2-dehydrogenase 2

Organism: Saccharomyces cerevisiae S288C
EC: 1.1.1.-, 1.1.1.9
General function: Involved in zinc ion binding
Specific function: L-iditol + NAD(+) = L-sorbose + NADH

Metabolites
L-Iditol; NAD; NADH; L-Sorbose

Gene Ontology
Function: zinc ion binding; catalytic activity; binding; ion binding; cation binding; metal ion binding; transition metal ion binding; oxidoreductase activity
Process: oxidation reduction; metabolic process

References
PMID 9169867